3,4-dihydroxyphenyllactic acid
Rattus norvegicus, Comparative Toxicogenomics Database, MeSH C035055

Interactions in context:
- 3,4-dihydroxyphenyllactic acid inhibits the reaction [dimethoxon results in increased expression of PTGS2 protein] (PMID 20843270)
- 3,4-dihydroxyphenyllactic acid inhibits the reaction [dimethoxon results in increased expression of TNF protein] (PMID 20843270)

Effects on cell and tissue processes:
- 3,4-dihydroxyphenyllactic acid inhibits the reaction [[dimethoxon affects arachidonic acid metabolic process] which results in increased abundance of Thromboxane B2], in Plasma (PMID 20843270)
